Metabolism of xenobiotics by cytochrome P450 in an organism that the file does not name
Subsystem of OptFlux repository model iCyh755, a genome-scale metabolic model of an organism that the file does not name. It holds 18 reactions and 3 genes.
The model file names no subsystems; reactions are grouped by the subsystem or pathway that their identifiers have in BiGG, VMH, KEGG or MetaCyc, so a group may be only a fragment of its pathway.

1. 2,2-Dichloroacetaldehyde:glutathione R-transferase, EC 2.5.1.18
   S-(2,2-Dichloro-1-hydroxy)ethyl glutathione → GSH + 2,2-Dichloroacetaldehyde  (cytosol)
   Genes: (Cyan8802_1421) and (Cyan8802_3798) and (Cyan8802_4150)

2. 2-Bromoacetaldehyde:glutathione R-transferase, EC 2.5.1.18
   GSH + 2-Bromoacetaldehyde ⇌ H+ + HBr + S-(Formylmethyl)glutathione  (cytosol)
   Genes: (Cyan8802_1421) and (Cyan8802_3798) and (Cyan8802_4150)

3. 1,2-Dibromoethane:glutathione R-transferase, EC 2.5.1.18
   GSH + 1,2-Dibromoethane ⇌ H+ + 2 HBr + Glutathione episulfonium ion  (cytosol)
   Genes: (Cyan8802_1421) and (Cyan8802_3798) and (Cyan8802_4150)

4. Trichloroethene:glutathione R-transferase, EC 2.5.1.18
   GSH + TCE ⇌ H+ + Cl- + DCVG  (cytosol)
   Genes: (Cyan8802_1421) and (Cyan8802_3798) and (Cyan8802_4150)

5. Chloroacetyl chloride:glutathione R-transferase, EC 2.5.1.18
   GSH + Chloroacetyl chloride ⇌ H+ + Cl- + S-(2-Chloroacetyl)glutathione  (cytosol)
   Genes: (Cyan8802_1421) and (Cyan8802_3798) and (Cyan8802_4150)

6. 1,1-Dichloroethylene epoxide:glutathione R-transferase, EC 2.5.1.18
   GSH + 2,2-Dichlorooxirane ⇌ H+ + Cl- + 2-(S-Glutathionyl)acetyl chloride  (cytosol)
   Genes: (Cyan8802_1421) and (Cyan8802_3798) and (Cyan8802_4150)

7. 2-(S-Glutathionyl)acetyl chloride:glutathione R-transferase, EC 2.5.1.18
   GSH + 2-(S-Glutathionyl)acetyl chloride ⇌ H+ + Cl- + 2-(S-Glutathionyl)acetyl glutathione  (cytosol)
   Genes: (Cyan8802_1421) and (Cyan8802_3798) and (Cyan8802_4150)

8. Benzo[a]pyrene-7,8-diol:glutathione R-transferase, EC 2.5.1.18
   GSH + Benzo[a]pyrene-7,8-diol ⇌ H2O + 7,8-Dihydro-7-hydroxy-8-S-glutathionyl-benzo[a]pyrene  (cytosol)
   Genes: (Cyan8802_1421) and (Cyan8802_3798) and (Cyan8802_4150)

9. Benzo[a]pyrene-4,5-oxide:glutathione R-transferase, EC 2.5.1.18
   GSH + Benzo[a]pyrene-4,5-oxide ⇌ 4,5-Dihydro-4-hydroxy-5-S-glutathionyl-benzo[a]pyrene  (cytosol)
   Genes: (Cyan8802_1421) and (Cyan8802_3798) and (Cyan8802_4150)

10. Bromobenzene-2,3-oxide:glutathione R-transferase, EC 2.5.1.18
   GSH + Bromobenzene-2,3-oxide ⇌ 2,3-Dihydro-2-S-glutathionyl-3-hydroxy bromobenzene  (cytosol)
   Genes: (Cyan8802_1421) and (Cyan8802_3798) and (Cyan8802_4150)

11. Bromobenzene-3,4-oxide:glutathione R-transferase, EC 2.5.1.18
   GSH + Bromobenzene-3,4-oxide ⇌ 3,4-Dihydro-3-hydroxy-4-S-glutathionyl bromobenzene  (cytosol)
   Genes: (Cyan8802_1421) and (Cyan8802_3798) and (Cyan8802_4150)

12. 1-Nitronaphthalene-5,6-oxide:glutathione R-transferase, EC 2.5.1.18
   GSH + 1-Nitronaphthalene-5,6-oxide ⇌ 1-Nitro-5-glutathionyl-6-hydroxy-5,6-dihydronaphthalene  (cytosol)
   Genes: (Cyan8802_1421) and (Cyan8802_3798) and (Cyan8802_4150)

13. 1-Nitronaphthalene-5,6-oxide:glutathione R-transferase, EC 2.5.1.18
   GSH + 1-Nitronaphthalene-5,6-oxide ⇌ 1-Nitro-5-hydroxy-6-glutathionyl-5,6-dihydronaphthalene  (cytosol)
   Genes: (Cyan8802_1421) and (Cyan8802_3798) and (Cyan8802_4150)

14. 1-Nitronaphthalene-7,8-oxide:glutathione R-transferase, EC 2.5.1.18
   GSH + 1-Nitronaphthalene-7,8-oxide ⇌ 1-Nitro-7-glutathionyl-8-hydroxy-7,8-dihydronaphthalene  (cytosol)
   Genes: (Cyan8802_1421) and (Cyan8802_3798) and (Cyan8802_4150)

15. 1-Nitronaphthalene-7,8-oxide:glutathione R-transferase, EC 2.5.1.18
   GSH + 1-Nitronaphthalene-7,8-oxide ⇌ 1-Nitro-7-hydroxy-8-glutathionyl-7,8-dihydronaphthalene  (cytosol)
   Genes: (Cyan8802_1421) and (Cyan8802_3798) and (Cyan8802_4150)

16. RX:glutathione R-transferase, EC 2.5.1.18
   GSH + (1S,2R)-Naphthalene epoxide ⇌ (1S)-Hydroxy-(2S)-glutathionyl-1,2-dihydronaphthalene  (cytosol)
   Genes: (Cyan8802_1421) and (Cyan8802_3798) and (Cyan8802_4150)

17. RX:glutathione R-transferase, EC 2.5.1.18
   GSH + (1S,2R)-Naphthalene epoxide ⇌ (1R)-Glutathionyl-(2R)-hydroxy-1,2-dihydronaphthalene  (cytosol)
   Genes: (Cyan8802_1421) and (Cyan8802_3798) and (Cyan8802_4150)

18. RX:glutathione R-transferase, EC 2.5.1.18
   GSH + (1R,2S)-Naphthalene epoxide ⇌ (1R)-Hydroxy-(2R)-glutathionyl-1,2-dihydronaphthalene  (cytosol)
   Genes: (Cyan8802_1421) and (Cyan8802_3798) and (Cyan8802_4150)

Genes: Cyan8802_1421, Cyan8802_3798, Cyan8802_4150